Current model of BR signaling
Regulation of Three Key Kinases of Brassinosteroid Signaling Pathway. Juan Mao, et al. Int J Mol Sci. 2020 Jun;21(12):4340. PMC7352359, F1

A current model of BR signaling. When BRs (brassinosteroids) are absent (left), BRI1 (Brassinosteroid-Insensitive1) is kept inactive by its autoinhibitory C-terminus and BKI1 (BRI1 Kinase Inhibitor1) association. BIN2 (Brassinosteroid-Insensitive2) is constitutively active and phosphorylates BES1 (bri1-EMS suppressor1)/BZR1 (Brassinazole-resistant1) transcription factors to promote their degradation and 14-3-3-mediated cytosolic retention, and to directly inhibit their DNA-binding activities. When BRs are present (right) and bind to the extracellular domains of BRI1 and its co-receptor BAK1 (BRI1 Associated receptor Kinase1) to activate the two receptor kinases, leading to dissociation of BKI1 from BRI1, phosphorylation and activation of BSKs (BR-signaling kinases)/CDGs (Constitutive Differential Growth) and BSU1 (bri1 suppressor1). The activated BSU1 dephosphorylates and inactivates BIN2 while KIB1 (Kink suppressed in bzr1-1D1) promotes BIN2 degradation, causing nuclear accumulation of PP2A (protein phosphatase 2A)-dephosphorylated BES1/BZR1 that bind BRRE (BR response element)/E-box-containing promoters to regulate expression of thousands of BR-responsive genes important for plant growth and development.

Candidate Homo sapiens genes, from OCR of the figure and alias matching: IFITM5, BAK1, AK1, PMM2, BIN2, YWHAQ
